Type: protein
Organism: Homo sapiens

Curated causal relations that act on it:
1. ABL1 (Tyrosine-protein kinase ABL1) up-regulates the activity of [this protein] by phosphorylation at Tyr386 (YRARVANyQRDGPMC), Tyr231 (NANGEAVyCKFHYKT).
  Evidence (PMID 12777400; Homo sapiens): These findings indicate that (i) ABL1 and Arg activate [this protein] by phosphorylation at both Tyr231 and Tyr386
  Evidence (PMID 12777400; Homo sapiens, MCF-7 cell): The SH3 domains of c-Abl and Arg bound directly to [this protein] at a P293FNP site. c-Abl and Arg phosphorylated [this protein] at Tyr231 and Tyr386 in vitro and in the response of cells to H2O2
  Evidence (PMID 12777400; Homo sapiens, MCF-7 cell): C-abl and arg phosphorylated [this protein] at tyr231 and tyr386 in vitrocatalase is a major effector in the defense of aerobic cells against oxidative stress. Recent studies have shown that [this protein] activity is stimulated by the c-abl and arg tyrosine kinases
2. ABL1 (Tyrosine-protein kinase ABL1) up-regulates [this protein] by phosphorylation at Tyr386 (YRARVANyQRDGPMC), Tyr231 (NANGEAVyCKFHYKT).
  Evidence (PMID 12950161; Homo sapiens): C-abl and arg phosphorylated [this protein] at tyr231 and tyr386 in vitrocatalase is a major effector in the defense of aerobic cells against oxidative stress. Recent studies have shown that [this protein] activity is stimulated by the c-abl and arg tyrosine kinases
  Evidence (PMID 12950161; Homo sapiens): C-abl and arg phosphorylated [this protein] at tyr231 and tyr386 in vitro.[this protein] is a major effector in the defense of aerobic cells against oxidative stress. Recent studies have shown that [this protein] activity is stimulated by the c-abl and arg tyrosine kinases
3. ABL2 (Tyrosine-protein kinase ABL2) up-regulates the activity of [this protein] by phosphorylation at Tyr386 (YRARVANyQRDGPMC), Tyr231 (NANGEAVyCKFHYKT).
  Evidence (PMID 12777400; Homo sapiens, MCF-7 cell): C-abl and arg phosphorylated [this protein] at tyr231 and tyr386 in vitrocatalase is a major effector in the defense of aerobic cells against oxidative stress. Recent studies have shown that [this protein] activity is stimulated by the c-abl and arg tyrosine kinases
  Evidence (PMID 12777400; Homo sapiens): These findings indicate that (i) ABL1 and Arg activate [this protein] by phosphorylation at both Tyr231 and Tyr386
4. ABL2 (Tyrosine-protein kinase ABL2) up-regulates [this protein] by phosphorylation at Tyr386 (YRARVANyQRDGPMC), Tyr231 (NANGEAVyCKFHYKT).
  Evidence (PMID 12950161; Homo sapiens): C-abl and arg phosphorylated [this protein] at tyr231 and tyr386 in vitrocatalase is a major effector in the defense of aerobic cells against oxidative stress. Recent studies have shown that [this protein] activity is stimulated by the c-abl and arg tyrosine kinases
5. PRKCD (Protein kinase C delta type) up-regulates the activity of [this protein] by phosphorylation at Ser167 (LFPSFIHsQKRNPQT).
  Evidence (PMID 24211614; Ovis): Endothelin-1 stimulates [this protein] activity through the PKCδ-mediated phosphorylation of serine 167.
6. BTG2 (Protein BTG2) increases the expression of [this protein] by transcriptional regulation (indirect).
  Evidence (PMID 22493435; Homo sapiens, MCF-7 cell): BTG2 was found to up-regulate expression of antioxidant enzymes known to be regulated by NFE2L2, including [this protein], SOD1, and SOD2
7. NFE2L2 (Nuclear factor erythroid 2-related factor 2) increases the expression of [this protein] by transcriptional regulation.
  Evidence (PMID 22493435; Homo sapiens): BTG2 was found to up-regulate expression of antioxidant enzymes known to be regulated by NFE2L2, including [this protein], SOD1, and SOD2
8. PPARD (Peroxisome proliferator-activated receptor delta) increases the expression of [this protein] by transcriptional regulation (indirect).
  Evidence (PMID 18048767; Homo sapiens): Activation of PPAR-delta upregulated the expression of antioxidant genes superoxide dismutase 1, [this protein], and thioredoxin and decreased reactive oxygen species production in ECs.

Regulated entity: CAT
Identifier: P04040
Protein name: Catalase